RHEA:54904: (2E,9Z)-hexadecadienoyl-[ACP] + NADH + H(+) = (9Z)-hexadecenoyl-[ACP] + NAD(+)

Left side:
- (2E,9Z)-hexadecadienoyl-[ACP]: GENERIC:14036; reactive part O-[S-(2E,9Z-hexadecadienoylpantetheine)-4'-phosphoryl]-L-serine residue (CHEBI:138403)
- NADH [NADH(2−)]: CHEBI:57945; formula C21H27N7O14P2, charge -2; SMILES NC(=O)C1=CN([C@@H]2O[C@H](COP(=O)([O-])OP(=O)([O-])OC[C@H]3O[C@@H](n4cnc5c(N)ncnc54)[C@H](O)[C@@H]3O)[C@@H](O)[C@H]2O)C=CC1
- H(+) [hydron]: CHEBI:15378; formula H, charge 1; SMILES [H+]
Right side:
- (9Z)-hexadecenoyl-[ACP]: GENERIC:10800; reactive part O-(S-9Z-hexadecenoylpantetheine-4'-phosphoryl)-L-serine residue (CHEBI:83989)
- NAD(+) [NAD(1−)]: CHEBI:57540; formula C21H26N7O14P2, charge -1; SMILES NC(=O)c1ccc[n+]([C@@H]2O[C@H](COP(=O)([O-])OP(=O)([O-])OC[C@H]3O[C@@H](n4cnc5c(N)ncnc54)[C@H](O)[C@@H]3O)[C@@H](O)[C@H]2O)c1
Reaction SMILES (left to right): *N[C@@H](COP(=O)([O-])OCC(C)(C)[C@@H](O)C(=O)NCCC(=O)NCCSC(=O)/C=C/CCCCC/C=C\CCCCCC)C(*)=O.NC(=O)C1=CN([C@@H]2O[C@H](COP(=O)([O-])OP(=O)([O-])OC[C@H]3O[C@@H](N4C=NC5=C4N=CN=C5N)[C@H](O)[C@@H]3O)[C@@H](O)[C@H]2O)C=CC1.[H+]>>*N[C@@H](COP(=O)([O-])OCC(C)(C)[C@@H](O)C(=O)NCCC(=O)NCCSC(=O)CCCCCCC/C=C\CCCCCC)C(*)=O.NC(=O)C1=CC=C[N+]([C@@H]2O[C@H](COP(=O)([O-])OP(=O)([O-])OC[C@H]3O[C@@H](N4C=NC5=C4N=CN=C5N)[C@H](O)[C@@H]3O)[C@@H](O)[C@H]2O)=C1
Status: approved, chemically balanced.

Enzymes curated in Swiss-Prot (1 proteins, 1 organisms):
- Escherichia coli (strain K12): fabI, Enoyl-[acyl-carrier-protein] reductase [NADH] FabI (P0AEK4; physiological direction left-to-right; experimental; PMID:7592873, PMID:8910376)

Literature: PMID:8910376, PMID:7592873
